CD244
Organism: Homo sapiens
Protein name: Natural killer cell receptor 2B4

Ligands in cell-cell communication lists:
1. CD48 (CD48 antigen): listed by Baccin 2019 (via LIANA), CellCall (via LIANA), CellChatDB (via LIANA), CellChatDB v2, CellPhoneDB (via LIANA), CellPhoneDB v5, ConnectomeDB2025, ICELLNET (via LIANA), ICELLNET v2, LIANA consensus, LRdb, NicheNet v2, OmniPath ligrecextra, connectomeDB2020; CD48 signalling; cell-cell contact; ligand-receptor; SLAM; plasma membrane ligand; inferred from the human pair; stimulation; PMID 26697006, 26794910, 15870174, 18296487, 15153464, 9834056, 16002700, 11163399
2. CD79B (B-cell antigen receptor complex-associated protein beta chain): listed by Cellinker (via LIANA), NicheNet v2
3. CSF3R (Granulocyte colony-stimulating factor receptor): listed by Cellinker (via LIANA)